Text mining of the figure suggests these Homo sapiens genes: EGF, EGFR, SP1, MUC2, MARCKS, SNAR-E
Text mining of the figure suggests these Mus musculus genes: Egf, Egfr, ras, Sp1, Muc2, da, Das, Marcks

Caption: NF-Kß mediated signaling pathway leading to mucus hypersecretion.
Paper: Cytokine Storm and Mucus Hypersecretion in COVID-19: Review of Mechanisms. Mohsin Ali Khan, et al. J Inflamm Res. 2021;14:175-189. PMC7838037, F5
Pathway figure: NF-Kß mediated signaling pathway leading to mucus hypersecretion
